Organism: Homo sapiens
Type: enzyme
EC: 2.3.1.97, 2.3.1.-
Location: Cytoplasm
General function: Involved in glycylpeptide N-tetradecanoyltransferase activity
Specific function: Adds a myristoyl group to the N-terminal glycine residue of certain cellular and viral proteins.
Domains: NMT (PF01233), NMT_C (PF02799)

Reactions
Tetradecanoyl-CoA+glycylpeptide = Coenzyme A+N-tetradecanoylglycylpeptide (experimental data)

Associated metabolites
Tetradecanoyl-CoA; Coenzyme A

Gene Ontology
Biological process: apoptotic process; viral reproduction; N-terminal protein myristoylation; protein lipoylation
Cellular component: cytosol; plasma membrane; cell junction; actin cytoskeleton
Function: transferase activity, transferring acyl groups other than amino-acyl groups; n-acyltransferase activity; acyltransferase activity; transferase activity, transferring acyl groups; transferase activity; catalytic activity; glycylpeptide n-tetradecanoyltransferase activity
Molecular function: catalytic activity; glycylpeptide N-tetradecanoyltransferase activity
Process: metabolic process; macromolecule metabolic process; n-terminal protein myristoylation; n-terminal protein lipidation; macromolecule modification; protein modification process; protein amino acid lipidation

References
PMID 14702039, PMID 15489334, PMID 18669648, PMID 19690332, PMID 15302935, PMID 17081983, PMID 17924679, PMID 19413330, PMID 16964243, PMID 19007248, PMID 9353336, PMID 9506952, PMID 1570339, PMID 9677304

Protein: Glycylpeptide N-tetradecanoyltransferase 1 (gene NMT1, UniProt P30419, HMDBP01578, locus 17q21.31); also called Myristoyl-CoA:protein N-myristoyltransferase 1, NMT 1, Peptide N-myristoyltransferase 1, Type I N-myristoyltransferase